neb (ZFIN:ZDB-GENE-041111-216)
Organism: Danio rerio
Type: Gene Ontology causal activity model

Annotated activities:
- neb acts causally upstream of or within muscle cell development [mutant phenotype: PMID 22159874]